Complex: GABA(B) core receptor
Organism: Mammalia
Source: CORUM 5.0

Subunits:
1. Gabbr1
2. Gabbr2
3. Kctd12
4. Kctd12b
5. Kctd16
6. Kctd8